PpGpp biosynthesis in Escherichia coli (strain ATCC 8739 / DSM 1576 / NBRC 3972 / NCIMB 8545 / WDCM 00012 / Crooks)

Class: Purine metabolism

Sub-pathway: ppGpp from GTP
Step 2 of 2: Guanosine-5'-triphosphate,3'-diphosphate pyrophosphatase, gene gppA (EcolC_4224), UniProt B1IWC1, EC 3.6.1.40
  guanosine 3'-diphosphate 5'-triphosphate + H2O = guanosine 3',5'-bis(diphosphate) + phosphate + H(+) [RHEA:13073]
  Evidence for the pathway: by sequence model
